Causal activity model. Organism: Homo sapiens.

1. xylosylprotein 4-beta-galactosyltransferase activity, enabled by B4GALT7 [direct assay: PMID 20809901]
   part of: glycosaminoglycan biosynthetic process [PMID 20809901]
Other statements:
- B4GALT7 (located in Golgi apparatus) [direct assay: PMID 34533190]

Gene products: B4GALT7

Model: B4GALT7 (HGNC:930)